Pathway figure: Chemical structures of fucoxanthin metabolites and their metabolic pathway in tunicates
Paper: Evaluation of Intestinal Absorption of Dietary Halocynthiaxanthin, a Carotenoid from the Sea Squirt Halocynthia roretzi. Chiaki Ikeda, et al. Mar Drugs. 2020 Dec;18(12):588. PMC7759770, F1
